Text mining of the figure suggests these Homo sapiens genes: FGFR2, PTEN, TSC2, TSC1, AR, RHEB, SRSF1, FKBP5, SND1, MYC
Text mining of the figure suggests these Mus musculus genes: Fgfr2, ras, Pten, Tsc2, Tsc1, Ar, Rheb, Srsf1, Fkbp5, Snd1, Myc

Caption: Splicing regulation of the androgen receptor (AR) and phosphoinositide 3-kinase (PI3K) signaling pathways. Members of the pathway whose transcripts are alternatively spliced in cancer are indicated with green decagons. Splice factors Sam68, SRSF1, and SRs as well as their regulators (SRPKs) that are altered in cancer transcriptionally or post-transcriptionally are marked with green ovals. Dark green indicates that altered function of a splice isoform or a splice factor has been observed in prostate cancer whereas light green–in other cancers. SRs: splice factors of the serine/arginine-rich protein family; SRPKs: SR protein kinases; p: phosphorylation; AS: alternative splicing. The signaling pathways of AR and PI3K have been adapted from Barlow and Shen. *Pathway components for which new blocking agents are under investigation for advanced prostate cancer.
Paper: The role of mRNA splicing in prostate cancer. Anna V Lapuk, et al. Asian J Androl. 2014 Jul-Aug;16(4):515-521. PMC4104073, F2
Pathway figure: Splicing regulation of the androgen receptor (AR) and phosphoinositide 3-kinase (PI3K) signaling pathways
